Organism: Homo sapiens
Source: DIANA-TarBase

Experimentally supported targets (294):
PALM2AKAP2, SYT7, PER1, CREBBP, NIPBL, AFF4, CSRP1, NUMA1, NUCLEOLIN, ZNF232, PALLD, ASH2L, CWF19L1, PTPN14, FNBP4, CHST9, INTS13, ZNF33B, SH3YL1, SUPT16H, USP7, ALG13, MLLT10, SETD1B, CASP4,
SPTBN1, NTMT1, IGHMBP2, FAN1, SEC23IP, SLC18A2, TRIP11, UNC13A, ARHGAP35, NACA2, GPRASP1, GNAI2, CHD1, MT-ND6, PRSS50, RAC1, IK, PDE4DIP, SPAG5, GAPDH, EPN1, KRCC1, AFDN, MTCL3, RPL8,
CLTA, NCOR2, MIER3, CSRNP1, STK17B, FMN1, FSIP1, PPP1R12A, UBXN7, NFIL3, LY6E, MAPKAPK5, KIAA1671, HNRNPL, PAM, PLEKHG3, CCDC82, NARS1, RNF6, NSMAF, HNRNPH1, ERBIN, BPTF, SEC24B, APEX1,
TAOK3, TNRC6A, MPI, RBM25, SPTAN1, GPRASP2, EPRS1, CTNNB1, GUCY1A1, BCORL1, HIVEP3, TTL, ATF7IP2, FAM216A, ACIN1, PSME3IP1, AKT1S1, UGDH, VPS13A, OGFRL1, ENSG00000255103, SECISBP2L, MAN2B2, WDR7, UBQLN4,
TACC2, HYOU1, PCMTD1, MACF1, TRIB1, SETBP1, PHF20L1, ADAR, DNAJB9, EIF5, GXYLT1, PNPLA8, NUP98, NF1, SLC25A25, GOLGA2, HMGB2, NUCKS1, ATXN7L3B, WRN, ANKRD36, ROR1, MCM4, AMOTL1, CCNT2,
PRRC2B, AARS1, RAPGEF1, BRD2, ZNF212, ALDOB, LIMA1, RBM10, ANP32E, DYNC1LI2, GARS1, GUCY1B1, EIF2AK3, ZNF461, ARHGDIA, POGZ, RPS9, MRPL16, SRRM2, KLHL28, ZFR, RUFY3, SAMD9L, TNRC6B, MAP7,
RCAN3, SSRP1, ECPAS, BRWD3, AKAP13, SOS1, DIS3, POLA1, CLIP1, PERP, URGCP, NR3C1, DYNC1LI1, MYEF2, PTMA, DSP, CBX5, SMAD2, POGK, PLEC, ARIH1, SET, DCTN5, BAZ2A, AKAP12,
NGRN, PDHA1, GJA1, TKT, BRD1, DNAJC3, SRSF4, GOLGA4, PAWR, ABLIM1, PIP4K2C, COX11, LRRFIP1, MED28, MAPK1, CCT7, UGT8, TUBA1B, WDR70, PRPF38B, SRSF11, PPP2R5E, GOLIM4, AZIN1, FKBP4,
HYDIN, COPS2, HSPA5, BASP1, LMTK3, HSP90AB1, DPY30, TRIM25, MYH9, FOSB, KMT2D, ACACA, STAT6, CSNK1A1, SUMO1, WAPL, ADCYAP1, C18orf32, FLII, ZBTB39, HUWE1, GIGYF1, LTV1, PPFIA1, PATZ1,
BTF3L4, HECTD1, TM9SF3, CCDC198, ICA1, H1-4, TWNK, PIGP, ZFC3H1, SPEN, VPS53, ARID1A, LPGAT1, NDUFA10, GPHN, PTPN3, GOLGB1, TM4SF1, UQCRH, ARFIP1, ERO1B, TMED7-TICAM2, EHBP1, MPZL3, MDN1,
PMEPA1, LAMB1, BRMS1L, VPS13C, JMJD1C, RASSF8, RLF, EIF4G2, NISCH, ATP5ME, EXTL2, MAP4K4, FLRT2, APP, KHNYN, APLP1, ZBTB34, GALNT1, APPL1, PRUNE2, KAT6A, NHSL1, IGF2BP1, CC2D1B, PABIR2,
ATP6V1A, AP1G1, UCHL1, ERC1, BCOR, RLIM, YARS1, IQCE, ASAH1, KTN1, CD200, C19orf53, SYNCRIP, RRAGD, RPL13A, TTLL5, EIF1AD, FRMD5, ATXN7

microRNA: hsa-miR-877-3p
